Organism: Homo sapiens
Source: UniProt tissue, tissue

Members (2):
1. GPRC5B, GPRC5C

Category: Dorsal root ganglia (DRG)